Tretinoin
Ovis aries, Comparative Toxicogenomics Database, MeSH D014212

Tretinoin results in increased expression of mRNA:
- SPO11, SYCP1 (PMID 35667523)
- SFTPD (PMID 16965567)

Tretinoin results in decreased expression of mRNA:
- SFTPA1 (PMID 16965567)

Effects on cell and tissue processes:
- Tretinoin results in increased meiotic cell cycle, in Fetus, Ovary, Oogonia (PMID 35667523)
